Possible Homo sapiens genes, matched automatically to the figure's text: RHOA, ITGA6, ITGB2

Caption: A working model of ARHGEF12 mutation promotes gastric cancer ovarian metastasis. In gastric cancer cells, ARHGEF12 mutation activates GTPases, including RhoA and Rap1A. RhoA-GTP promotes actin cytoskeleton organization, thereby enhancing migration ability of cancer cells. Rap1A-GTP upregulates integrin gene expression through Rap1 signaling pathway. Tumor-derived exosomes enriched with ITGA6 and ITGB2 proteins are predominantly uptaken by ovarian normal fibroblasts. These exosome-educated fibroblasts transform into cancer-associated fibroblasts, which promote metastasis tumor cell proliferation, thereby initiating the early stage of pre-metastatic niche formation
Paper: Comprehensive exome profiling identifies ARHGEF12 mutation as a driver in gastric cancer with ovarian metastasis. Mingda Zhang, et al. Theranostics. 2025;15(16). PMC12374580, F9
Pathway figure: Working model of ARHGEF12 mutation promotes gastric cancer ovarian metastasis
